Curated chemical-gene interactions, Comparative Toxicogenomics Database
Organism: Homo sapiens

The compound results in decreased expression of mRNA:
- F3 (PMID 15636197)
- TNIP1 (PMID 23464785)

The compound results in decreased expression of:
- AXL (PMID 18522535)

The compound results in decreased activity of protein:
- SP1 (PMID 15946989)

Interactions in context:
- the compound inhibits the reaction [afimoxifene promotes the reaction [ESR1 protein binds to CDH1 promoter]] (PMID 19593637)
- the compound inhibits the reaction [[Cyclosporine co-treated with NGF protein] results in increased expression of CDKN1A mRNA] (PMID 24244623)
- the compound inhibits the reaction [SP1 protein binds to CDKN1A promoter] (PMID 24244623)
- [the compound results in decreased activity of SP1 protein] inhibits the reaction [cobaltous chloride results in increased expression of DDIT4 mRNA] (PMID 17307335)
- [the compound results in decreased activity of SP1 protein] inhibits the reaction [cobaltous chloride results in increased expression of DDIT4 protein] (PMID 17307335)
- the compound inhibits the reaction [Butyric Acid results in increased expression of ERN1 protein] (PMID 26784903)
- the compound inhibits the reaction [Asbestos results in increased expression of F3 mRNA] (PMID 15636197)
- the compound inhibits the reaction [Butyric Acid results in increased expression of HSPA5 protein] (PMID 26784903)
- the compound inhibits the reaction [IFNG protein promotes the reaction [Decitabine results in increased expression of PLA2G2A protein]] (PMID 18953428)
- the compound inhibits the reaction [Dexamethasone results in increased expression of MAOA mRNA] (PMID 15946989)
- the compound inhibits the reaction [pitavastatin results in increased expression of PON1 mRNA] (PMID 15690306)
- the compound inhibits the reaction [Chlorpyrifos results in increased expression of PON2 mRNA] (PMID 24979751)
- the compound inhibits the reaction [PPARD protein results in increased expression of SIRT1 mRNA] (PMID 20160399)
- the compound inhibits the reaction [SP1 protein binds to TNFSF10 promoter] (PMID 21603612)
- [the compound inhibits the reaction [SP1 protein binds to TNFSF10 promoter]] which results in increased expression of TNFSF10 protein (PMID 21603612)

Compound: Plicamycin (MeSH D008926)
